Reaction: UDPxylose + Dihydrozeatin <-> UDP + O-beta-D-Xylosyldihydrozeatin (SABIO-RK)
MetaNetX Reaction: MNXR131112

Phaseolus vulgaris: zeatin O-beta-D-xylosyltransferase (EC 2.4.2.40), ZOX1 (P56725). Source: Isolation and partial purification of an enzyme catalyzing the formation of O-xylosylzeatin in Phaseolus vulgaris embryos (PMID 16593839).
  Dihydrozeatin + UDPxylose => UDP + O-beta-D-Xylosyldihydrozeatin; tissue embryo; pH 8, 25 °C; concentration(UDPxylose) 0.003 M, concentration(Dihydrozeatin) 2.5e-06 to 8e-05 M, Km(Dihydrozeatin) 1e-05 M